Assembly of the CI containing complexes

Organism: Drosophila melanogaster
Source: Reactome R-DME-209159

Spatzle (SPZ) dimer binding leads to Toll (TL) receptor homodimerisation and activation.
Evidence (PubMed): 14556242

Part of: N-HH ligand not bound to PTC receptor complex
Sub-pathways:
- Phosphorylation of CI

Steps, following the curated links (steps without a link are placed after those that make their inputs):

1. Formation of the 'scaffold complex'
Equation: SGG + FU + COS + CI + DCO + CKIalpha + PKA-C1 -> COS:CI:FU:PKA-C1:SGG:CKIalpha:DCO
Location: cytosol
The kinesin-related protein, Costal2 (COS), forms a microtubule-associated 'scaffold complex' with Cubitus Interruptus (CI) and the Ser/Thr protein kinase Fused (FU). CI also associates directly with the Supressor of Fused (SU(FU)) protein in a separate complex. Complexes containing CI, COS, FU and SU(FU) are detectable but rare. The Ser/Thr protein kinases: Protein kinase A (PKA-C1), Shaggy (SGG), Casein kinase I alpha (CKIalpha), and Casein kinase I epsilon (DCO) all bind to the scaffold protein COS.
Where:
  COS:CI:FU:PKA-C1:SGG:CKIalpha:DCO = complex of SGG, FU, COS, CI, DCO, CKIalpha, PKA-C1
Evidence (PubMed): 11090136, 14636583, 10825151, 11955435, 11914126, 15691767, 9601642, 15063184
Follows, from another pathway: Ubiquitinated and phosphorylated CI is partially degraded by the proteasome complex (in Ubiquitination and proteolysis of phosphorylated CI)
Followed by: Phosphorylation of CI
Leads on, in another pathway, to: Phosphorylation of CI by PKA-C1 (in Phosphorylation of CI)

2. Formation of the CI:SU(FU) complex
Equation: CI + SU(FU) -> CI:SU(FU)
Location: cytosol
Cubitus Interruptus (CI) forms a separate complex with the Supressor of Fused (SU(FU)) protein.
Where:
  CI:SU(FU) = complex of CI, SU(FU)
Evidence (PubMed): 11090136, 14636583, 10825151, 11914126, 9601642, 15063184
Leads on, in another pathway, to: Liberation of CI from SU(FU) repression (in Activation of CI)

Participating genes (sub-pathways included) (22): Apc, Apc2, Axn, CkIIalpha, CkIIbeta, CkIalpha, Dsor1, Pka-C1, Pp2A-29B, Raf, Su(fu), ave, ci, cnk, cos, dco, fu, ksr, mts, par-1, sgg, tws